di-n-pentyl phthalate
Danio rerio, Comparative Toxicogenomics Database, MeSH C034171

Interactions in context:
- di-n-pentyl phthalate binds to and results in decreased activity of ESR1 protein (PMID 33049310)
- di-n-pentyl phthalate binds to and results in increased activity of ESR2B protein (PMID 33049310)
- di-n-pentyl phthalate binds to and results in increased activity of PPARG protein (PMID 33049310)
- di-n-pentyl phthalate binds to and results in decreased activity of THRAA protein (PMID 33049310)
